Pianp mouse PMID:30298696
GO-CAM causal activity model. Organism: Mus musculus.
Gene products: Pmfbp1

Activities:
1. activity of Pmfbp1 [mutant phenotype: PMID 30298696]
   is causally upstream of or within spermatogenesis [mutant phenotype: PMID 30298696]

2. activity of Pmfbp1 [direct assay: PMID 30298696]
   occurs in: sperm head [PMID 30298696]

3. activity of Pmfbp1 [direct assay: PMID 30298696]
   occurs in: sperm flagellum [PMID 30298696]

4. activity of Pmfbp1 [mutant phenotype: PMID 30298696]
   is causally upstream of or within gene expression [mutant phenotype: PMID 30298696]